Alpha-ribazole biosynthesis in Roseiflexus sp. (strain RS-1)

Class: Nucleoside biosynthesis

Sub-pathway: alpha-ribazole from 5,6-dimethylbenzimidazole
Step 1 of 2: Nicotinate-nucleotide--dimethylbenzimidazole phosphoribosyltransferase, gene cobT (RoseRS_0559), UniProt A5UQS8, EC 2.4.2.21
  5,6-dimethylbenzimidazole + nicotinate beta-D-ribonucleotide = alpha-ribazole 5'-phosphate + nicotinate + H(+) [RHEA:11196]
  Evidence for the pathway: by sequence model
